# WDCP
Type: protein
Organism: Homo sapiens
Identifier: Q9H6R7
Protein name: WD repeat and coiled-coil-containing protein

Targets:
WDCP up-regulates the activity of KIF2A by binding. PMID 30297404
WDCP up-regulates the activity of MRE11 by binding. PMID 30297404